Organism: Homo sapiens
Source: CollecTRI2
Regulator class: DNA-binding transcription factor
Content: signed links from curated resources and from text mining of abstracts (ExTRI2); counts in brackets are statements of an increase or a decrease

Activated targets (49):
- VCX (variable charge X-linked): ExTRI2; PMID 29072575
- TLR4 (toll like receptor 4): ExTRI2; PMID 32151962
- KLF4 (KLF transcription factor 4): ExTRI2; PMID 29269867
- LIFR (LIF receptor subunit alpha): ExTRI2; PMID 29269867
- PIP (prolactin induced protein): ExTRI2; PMID 31096797
- IFI27 (interferon alpha inducible protein 27): ExTRI2; PMID 32333927
- NR3C1 (nuclear receptor subfamily 3 group C member 1): ExTRI2; PMID 34417224
- PPARA (peroxisome proliferator activated receptor alpha): ExTRI2; PMID 17656564
- TERT (telomerase reverse transcriptase): ExTRI2; PMID 17363582
- NUPR1 (nuclear protein 1, transcriptional regulator): ExTRI2; PMID 35350907
- STAT5B (signal transducer and activator of transcription 5B): ExTRI2; PMID 36777512
- IL6 (interleukin 6): ExTRI2 (3 up, 0 down); PMID 30584981, 22645312
- EZH2 (enhancer of zeste 2 polycomb repressive complex 2 subunit): ExTRI2; PMID 33207890, 35400167, 35869742, 30555330, 20368621, 21824486, 37031807
- ALOX15 (arachidonate 15-lipoxygenase): ExTRI2; PMID 23285160
- KMT2E (lysine methyltransferase 2E (inactive)): ExTRI2; PMID 24796963
- UTY (ubiquitously transcribed tetratricopeptide repeat containing, Y-linked): ExTRI2; PMID 27339988
- CTCFL (CCCTC-binding factor like): ExTRI2; PMID 29072575
- NFE2L2 (NFE2 like bZIP transcription factor 2): ExTRI2; PMID 27259240
- CEBPB (CCAAT enhancer binding protein beta): ExTRI2; PMID 29663555
- MMP2 (matrix metallopeptidase 2): ExTRI2; PMID 28385531
- MYL9 (myosin light chain 9): ExTRI2; PMID 24189459
- CCK (cholecystokinin): ExTRI2; PMID 23399917
- RAD51 (RAD51 recombinase): ExTRI2; PMID 23648481
- ST3GAL6 (ST3 beta-galactoside alpha-2,3-sialyltransferase 6): ExTRI2; PMID 30613961
- FBLN5 (fibulin 5): ExTRI2 (2 up, 0 down); PMID 37608663
- PLA2G4A (phospholipase A2 group IVA): ExTRI2; PMID 26162318
- IFI44L (interferon induced protein 44 like): ExTRI2; PMID 31096797
- PRKCA (protein kinase C alpha): ExTRI2; PMID 37463241
- VEGFA (vascular endothelial growth factor A): ExTRI2 (2 up, 0 down); PMID 25414343, 26848522, 22645312
- MAPK8 (mitogen-activated protein kinase 8): ExTRI2; PMID 37608663
- PIK3CG (phosphatidylinositol-4,5-bisphosphate 3-kinase catalytic subunit gamma): ExTRI2; PMID 32366932
- SMAD3 (SMAD family member 3): ExTRI2; PMID 37121971
- KDM6A (lysine demethylase 6A): ExTRI2; PMID 27339988
- BMAL1 (basic helix-loop-helix ARNT like 1): ExTRI2; PMID 23297224
- TWIST1 (twist family bHLH transcription factor 1): ExTRI2; PMID 22797064
- ZEB1 (zinc finger E-box binding homeobox 1): ExTRI2; PMID 28830551
- RORA (RAR related orphan receptor A): ExTRI2; PMID 32598934
- EGF (epidermal growth factor): ExTRI2; PMID 36594087
- VEGFC (vascular endothelial growth factor C): ExTRI2; PMID 35600335
- BCL2 (BCL2 apoptosis regulator): ExTRI2 (2 up, 1 down); PMID 22645312, 34675194, 33469000
- IRF7 (interferon regulatory factor 7): ExTRI2; PMID 37503164
- GATA1 (GATA binding protein 1): ExTRI2; PMID 33235911
- RAD51AP1 (RAD51 associated protein 1): ExTRI2; PMID 23648481
- POSTN (periostin): ExTRI2; PMID 31096797
- SGK1 (serum/glucocorticoid regulated kinase 1): ExTRI2; PMID 37523130
- CTSZ (cathepsin Z): ExTRI2; PMID 31090199
- ASCL2 (achaete-scute family bHLH transcription factor 2): ExTRI2; PMID 29746925
- TFF1 (trefoil factor 1): ExTRI2; PMID 22543272
- CXCL8 (C-X-C motif chemokine ligand 8): ExTRI2; PMID 22645312

Repressed targets (55):
- CDKN2A (cyclin dependent kinase inhibitor 2A): ExTRI2 (1 up, 1 down); PMID 22290439, 32333927
- CBR1 (carbonyl reductase 1): ExTRI2 (0 up, 2 down); PMID 34880125
- DDIT3 (DNA damage inducible transcript 3): ExTRI2; PMID 35748228
- PPARGC1A (PPARG coactivator 1 alpha): ExTRI2; PMID 31095524
- SOCS1 (suppressor of cytokine signaling 1): ExTRI2 (1 up, 1 down); PMID 37523130, 24018353
- PTGS2 (prostaglandin-endoperoxide synthase 2): ExTRI2; PMID 23539621
- CGB5 (chorionic gonadotropin subunit beta 5): ExTRI2; PMID 32482863
- MYC (MYC proto-oncogene, bHLH transcription factor): ExTRI2; PMID 19141475, 21726809
- NANOG (Nanog homeobox): ExTRI2; PMID 21490431, 32169107
- TBX1 (T-box transcription factor 1): ExTRI2 (0 up, 2 down); PMID 26089912, 28791052
- GATA2 (GATA binding protein 2): ExTRI2; PMID 25848090
- TXNIP (thioredoxin interacting protein): ExTRI2; PMID 21734239
- DUSP1 (dual specificity phosphatase 1): ExTRI2; PMID 33056982
- BRCA1 (BRCA1 DNA repair associated): ExTRI2 (1 up, 1 down); PMID 23648481, 21406404
- RECK (reversion inducing cysteine rich protein with kazal motifs): ExTRI2; PMID 30912166
- HBG1 (hemoglobin subunit gamma 1): ExTRI2; PMID 35003571
- CCL2 (C-C motif chemokine ligand 2): ExTRI2; PMID 36038549
- PGR (progesterone receptor): ExTRI2; PMID 24442343, 22543272
- MEF2A (myocyte enhancer factor 2A): ExTRI2; PMID 17172641
- MESP1 (mesoderm posterior bHLH transcription factor 1): ExTRI2 (0 up, 2 down); PMID 26089912, 28791052
- TP53 (tumor protein p53): ExTRI2; PMID 29158805
- UNC5A (unc-5 netrin receptor A): ExTRI2; PMID 33126652
- CCNA2 (cyclin A2): ExTRI2; PMID 32482863
- RIPK3 (receptor interacting serine/threonine kinase 3): ExTRI2; PMID 27920775
- HOTAIRM1 (HOXA transcript antisense RNA, myeloid-specific 1): ExTRI2; PMID 32964965
- SPINK5 (serine peptidase inhibitor Kazal type 5): ExTRI2; PMID 34336110
- CDKN1A (cyclin dependent kinase inhibitor 1A): ExTRI2 (1 up, 1 down); PMID 31096797, 32333927
- MYOG (myogenin): ExTRI2 (0 up, 2 down); PMID 20026653, 30846748
- KLF2 (KLF transcription factor 2): ExTRI2; PMID 21892211
- MAP1LC3B (microtubule associated protein 1 light chain 3 beta): ExTRI2; PMID 33589432
- CIITA (class II major histocompatibility complex transactivator): ExTRI2; PMID 26283540
- RAP1GAP (RAP1 GTPase activating protein): ExTRI2; PMID 21532618
- CCND1 (cyclin D1): ExTRI2; PMID 21726809
- GREB1 (growth regulating estrogen receptor binding 1): ExTRI2; PMID 29212856
- CEBPA (CCAAT enhancer binding protein alpha): ExTRI2 (0 up, 2 down); PMID 31829168, 19029947
- IGFBP5 (insulin like growth factor binding protein 5): ExTRI2 (1 up, 1 down); PMID 31096797
- CXCL9 (C-X-C motif chemokine ligand 9): ExTRI2; PMID 34016720
- VCAM1 (vascular cell adhesion molecule 1): ExTRI2; PMID 28500253
- RUNX3 (RUNX family transcription factor 3): ExTRI2; PMID 18850007
- POU5F1 (POU class 5 homeobox 1): ExTRI2 (0 up, 2 down); PMID 21151833, 18953337, 18535151
- CTLA4 (cytotoxic T-lymphocyte associated protein 4): ExTRI2; PMID 31590057
- GLI1 (GLI family zinc finger 1): ExTRI2; PMID 28759046
- DCTN6 (dynactin subunit 6): ExTRI2; PMID 31096797
- PPARG (peroxisome proliferator activated receptor gamma): ExTRI2 (1 up, 1 down); PMID 36093518, 19581903, 29663555
- CGB7 (chorionic gonadotropin subunit beta 7): ExTRI2; PMID 32482863
- VASH1 (vasohibin 1): ExTRI2; PMID 30938218
- SIX1 (SIX homeobox 1): ExTRI2; PMID 27677711
- CDX2 (caudal type homeobox 2): ExTRI2; PMID 19811652
- DUSP6 (dual specificity phosphatase 6): ExTRI2; PMID 36806557
- HIC1 (HIC ZBTB transcriptional repressor 1): ExTRI2; PMID 22544915
- CDK6 (cyclin dependent kinase 6): ExTRI2; PMID 32482863
- TFPI2 (tissue factor pathway inhibitor 2): ExTRI2; PMID 18480470
- CXCL1 (C-X-C motif chemokine ligand 1): ExTRI2; PMID 28759046
- SLC16A9 (solute carrier family 16 member 9): ExTRI2; PMID 38171333
- GRIN1 (glutamate ionotropic receptor NMDA type subunit 1): ExTRI2; PMID 36609445

Targets with no sign in the literature, given a positive sign by the database's default rules (48):
- EGFR (epidermal growth factor receptor): ExTRI2; PMID 25996283
- THBD (thrombomodulin): ExTRI2; PMID 29940355
- GCLC (glutamate-cysteine ligase catalytic subunit): ExTRI2; PMID 28265008
- BCL2L11 (BCL2 like 11): ExTRI2; PMID 23852375
- TIGAR (TP53 induced glycolysis regulatory phosphatase): ExTRI2; PMID 35847493
- ABCB11 (ATP binding cassette subfamily B member 11): ExTRI2; PMID 15471871
- CDH1 (cadherin 1): ExTRI2; PMID 37596581, 33397384
- S100A6 (S100 calcium binding protein A6): ExTRI2; PMID 24442343
- CCNA1 (cyclin A1): ExTRI2; PMID 34509612
- PWAR1 (Prader Willi/Angelman region RNA 1): ExTRI2; PMID 25033397
- NPHS1 (NPHS1 adhesion molecule, nephrin): ExTRI2; PMID 28228401
- SERPINB2 (serpin family B member 2): ExTRI2; PMID 16397580
- PERM1 (PPARGC1 and ESRR induced regulator, muscle 1): ExTRI2; PMID 32574189
- HOTAIR (HOX transcript antisense RNA): ExTRI2; PMID 28756022
- ESR1 (estrogen receptor 1): ExTRI2; PMID 24101509
- KMT5A (lysine methyltransferase 5A): ExTRI2; PMID 27605386
- INS (insulin): ExTRI2; PMID 12711597
- NKX2-1 (NK2 homeobox 1): ExTRI2; PMID 23637834
- FOXP3 (forkhead box P3): ExTRI2; PMID 31362003, 32167228
- BCAT1 (branched chain amino acid transaminase 1): ExTRI2; PMID 26783998
- SPP1 (secreted phosphoprotein 1): ExTRI2; PMID 26592666
- CD274 (CD274 molecule): ExTRI2; PMID 28131992
- LATS2 (large tumor suppressor kinase 2): ExTRI2; PMID 31990985
- SMYD3 (SET and MYND domain containing 3): ExTRI2; PMID 31417652
- STC1 (stanniocalcin 1): ExTRI2; PMID 29721098
- COL2A1 (collagen type II alpha 1 chain): ExTRI2; PMID 23873758
- NEU1 (neuraminidase 1): ExTRI2; PMID 35354905
- FMR1 (fragile X messenger ribonucleoprotein 1): ExTRI2; PMID 32230785
- DRD2 (dopamine receptor D2): ExTRI2; PMID 22375010
- IL10 (interleukin 10): ExTRI2; PMID 32198816
- KMT5C (lysine methyltransferase 5C): ExTRI2; PMID 30792382
- APC2 (APC regulator of Wnt signaling pathway 2): ExTRI2; PMID 30348169
- PABPC1 (poly(A) binding protein cytoplasmic 1): ExTRI2; PMID 19141475
- SNAI1 (snail family transcriptional repressor 1): ExTRI2; PMID 34801472, 34164392
- SETD2 (SET domain containing 2, histone lysine methyltransferase): ExTRI2; PMID 34671445
- MGMT (O-6-methylguanine-DNA methyltransferase): ExTRI2; PMID 37286866
- CCAT1 (colon cancer associated transcript 1): ExTRI2; PMID 32398261
- CDC20 (cell division cycle 20): ExTRI2; PMID 37509260
- HSPA5 (heat shock protein family A (Hsp70) member 5): ExTRI2; PMID 34221922
- MEIS1 (Meis homeobox 1): ExTRI2; PMID 23728610
- IL13 (interleukin 13): ExTRI2; PMID 16009709
- WNT10B (Wnt family member 10B): ExTRI2; PMID 35551428
- IL4 (interleukin 4): ExTRI2; PMID 16009709
- CBX5 (chromobox 5): ExTRI2; PMID 30348169
- NELFE (negative elongation factor complex member E): ExTRI2; PMID 37495653, 10553423
- CTNNBL1 (catenin beta like 1): ExTRI2; PMID 36972790
- RB1 (RB transcriptional corepressor 1): ExTRI2; PMID 24442343
- CFTR (CF transmembrane conductance regulator): ExTRI2; PMID 25882215

Regulator: PRDM9 (PR/SET domain 9)
